Candidate Homo sapiens genes, from OCR of the figure and alias matching: C3, CS, FH, C5, ADAMTS13, THBD

Caption: Potential interactions of proteins encoded by studied genes in COVID-19. Complement activation leads to C3 activation and C3 convertase formation on C3-opsonized surfaces, culminating in pronounced C3 fragment deposition on complement-targeted surfaces (proximal complement). In the presence of increased surface density of deposited C3b, the terminal complement is triggered, leading to membrane attack complex (MAC) formation on the surface of target cell. The present study focused on complement pathway dysregulation resulting from loss-of-function mutations in regulatory factors (Factor H, I, THBD/thrombomodulin, Membrane Cofactor Protein/MCP or CD46) shown in red, gain-of-function mutations (C3 and Factor B) shown in green, mutations shown in black, indicating the unknown effect on complement cascade. In addition, variants in ADAMTS13 were studied. ADAMTS13 cleaves von Willebrand factor anchored on the endothelial surface, in circulation, and at the sites of vascular injury. Proteins found to be of potential clinical significance (FH, C3, THBD, ADAMTS13) in COVID-19 are shown in black letters. AP: alternative pathway; Properdin: P; MAC: membrane attack complex. (For interpretation of the references to colour in this figure legend, the reader is referred to the web version of this article.)
Paper: Genetic justification of severe COVID-19 using a rigorous algorithm. Eleni Gavriilaki, et al. Clin Immunol. 2021 May;226:108726-108726. PMC8043057, Fig. 1
Pathway figure: Interactions of proteins encoded by studied genes in COVID-19
